Curated chemical-gene interactions, Comparative Toxicogenomics Database
Organism: Homo sapiens

The compound affects the localization of protein:
- NFKB1, RELA (PMID 17322126)

The compound results in increased activity of protein:
- AKT1 (PMID 17322126)

The compound results in increased expression of mRNA:
- AKT1 (PMID 17322126)

The compound results in increased secretion of protein:
- IL16 (PMID 25497110)

The compound results in increased expression of protein:
- PCNA (PMID 17322126)

The compound results in decreased glycosylation of protein:
- RAC1 (PMID 25497110)

The compound results in decreased activity of protein:
- RHOA (PMID 17322126)

Interactions in context:
- the compound results in increased activity of and results in increased phosphorylation of CHUK protein (PMID 17322126)
- the compound results in decreased expression of and results in increased phosphorylation of NFKBIA protein (PMID 17322126)
- Mevalonic Acid inhibits the reaction [the compound results in increased expression of PCNA protein] (PMID 17322126)

Effects on cell and tissue processes:
- the compound results in increased cell death, in Mast Cells, Cell Line (PMID 25497110)
- the compound results in increased cell death, in Epithelium, Tumor Cells, Cultured (PMID 17322126)
- Mevalonic Acid inhibits the reaction [the compound results in increased cell death], in Epithelium, Tumor Cells, Cultured (PMID 17322126)
- the compound results in increased DNA biosynthetic process, in Epithelium, Tumor Cells, Cultured (PMID 17322126)
- Mevalonic Acid inhibits the reaction [the compound results in increased DNA biosynthetic process], in Epithelium, Tumor Cells, Cultured (PMID 17322126)
- the compound results in increased nitric-oxide synthase activity, in Epithelium, Tumor Cells, Cultured (PMID 17322126)
- Mevalonic Acid inhibits the reaction [the compound results in increased nitric-oxide synthase activity], in Epithelium, Tumor Cells, Cultured (PMID 17322126)
- the compound results in increased nitrite transport, in Epithelium, Tumor Cells, Cultured (PMID 17322126)
- Mevalonic Acid inhibits the reaction [the compound results in increased nitrite transport], in Epithelium, Tumor Cells, Cultured (PMID 17322126)
- the compound results in decreased Rho-dependent protein serine/threonine kinase activity, in Epithelium, Tumor Cells, Cultured (PMID 17322126)

Compound: Clostridium difficile lethal toxin B (MeSH C488583)
